MNXR157767: glucosyltransferase II LPS R1 core synthesis

Reaction: UDP + R1 glucosyl glucosyl glucosyl inner core oligosaccharide lipid A = UDP-alpha-D-glucose + R1 glucosyl glucosyl inner core oligosaccharide lipid A
Not balanced or not checked.
Compounds:
- UDP (MNXM1102128; chebi:58223), C9H11N2O12P2, charge -3, SMILES O=C1C=CN([C@@H]2O[C@H](COP(=O)([O-])OP(=O)([O-])[O-])[C@@H](O)[C@H]2O)C(=O)N1
- R1 glucosyl glucosyl glucosyl inner core oligosaccharide lipid A (MNXM149175; biggM:gggicolipaAR1)
- UDP-alpha-D-glucose (MNXM1364019; chebi:58885), C15H22N2O17P2, charge -2, SMILES O=C1C=CN([C@@H]2O[C@H](COP(=O)([O-])OP(=O)([O-])O[C@H]3O[C@H](CO)[C@@H](O)[C@H](O)[C@H]3O)[C@@H](O)[C@H]2O)C(=O)N1
- R1 glucosyl glucosyl inner core oligosaccharide lipid A (MNXM149177; biggM:ggicolipaAR1)

The same reaction in each source database:
- BiGG GLCR1TRA2 (glucosyltransferase II LPS R1 core synthesis): H+ + UDP C9H11N2O12P2 + R1 glucosyl glucosyl glucosyl inner core oligosaccharide lipid A C149H240N2O78P4 = UDPglucose + R1 glucosyl glucosyl inner core oligosaccharide lipid A C143H230N2O73P4
